MNXR194121: reaction in the MetaNetX namespace

Reaction: (S)-2-amino-6-oxohexanoyl-[protein] + (7R,8S)-8-amino-7-(carboxyamino)nonanoate + NADPH = N(6)-[(2S,3R)-2-amino-8-carboxyoctan-3-yl]-L-lysyl-[protein] + CO2 + NADP(+) + H2O
Not balanced or not checked.

The same reaction in each source database:
- Rhea 63668: N(6)-[(2S,3R)-2-amino-8-carboxyoctan-3-yl]-L-lysyl-[protein] + CO2 + NADP(+) + H2O = (7R,8S)-8-amino-7-(carboxyamino)nonanoate + (S)-2-amino-6-oxohexanoyl-[protein] + NADPH + 3 H(+)
